Regulon: ydeO regulon
Species: Escherichia coli str. K-12 substr. MG1655
Database: Abasy Atlas
Regulator gene: b1499, DNA-binding transcriptional dual regulator YdeO

Activated targets (19):
- hyaB (b0973), hydrogenase 1, large subunit: strong evidence
- hyaC (b0974), hydrogenase 1, b-type cytochrome subunit: strong evidence
- hyaA (b0972), hydrogenase 1, small subunit: strong evidence
- hyaF (b0977), protein involved in nickel incorporation into hydrogenase 1 proteins: strong evidence
- hyaD (b0975), protein involved in processing of HyaA and HyaB proteins: strong evidence
- appX (b4592), small outer membrane protein: strong evidence
- gadE (b3512), GadE DNA-binding transcriptional activator: strong evidence
- gadF, ncRNA: strong evidence
- hyaE (b0976), protein involved in quality control of HyaA: strong evidence
- slp (b3506), starvation lipoprotein: strong evidence
- dctR (b3507), predicted DNA-binding transcriptional regulator: strong evidence
- uspD (b3923), stress protein involved in resistance to UV irradiation: strong evidence
- mdtF (b3514), MdtEF-TolC multidrug efflux transport system - permease subunit: strong evidence
- mdtE (b3513), MdtEF-TolC multidrug efflux transport system - membrane fusion protein: strong evidence
- yiiS (b3922), conserved protein: strong evidence
- gadW (b3515), GadW DNA-binding transcriptional dual regulator: strong evidence
- appC (b0978), cytochrome bd-II terminal oxidase subunit I: strong evidence
- appB (b0979), cytochrome bd-II terminal oxidase subunit II: strong evidence
- appA (b0980), AppA: strong evidence

Repressed targets (2):
- safA (b1500), two-component system connector protein: strong evidence
- ydeO (b1499), YdeO DNA-binding transcriptional dual regulator: strong evidence
